Regulon: PdhR regulon
Species: Shewanella woodyi ATCC 51908
Database: RegPrecise 3
Biological process: Pyruvate metabolism
Effector: Pyruvate
Regulator family: GntR/Others
Regulator locus tag: Swoo_0318
Regulog: PdhR - Shewanellaceae
Regulator type: Transcription factor
Regulation mode: repressor
Size: 14 genes in 7 operons
Method: comparative genomics reconstruction; positions are relative to the first gene's start codon

Regulated operons:
Operon pflX
  Site: AATTGGTCTTACCAATT at -214 (score 6.4)
  pflX (Swoo_2882): pyruvate formate lyase-related hypothetical transporter
Operon deaD
  Site: AATTGGTAATACCAATT at -143 (score 6.3)
  deaD (Swoo_0636): Cold-shock DEAD-box protein A
Operon pdhR-aceE-aceF-lpdA
  Sites: TAATGGTCTGACCGCTA at -159 (score 4.3); AATTGGTAAGACCAATT at -39 (score 6.4)
  pdhR (Swoo_0318): Transcriptional repressor for pyruvate dehydrogenase complex, GntR family
  aceE (Swoo_0319): Pyruvate dehydrogenase E1 component (EC 1.2.4.1)
  aceF (Swoo_0320): Dihydrolipoamide acetyltransferase component of pyruvate dehydrogenase complex (EC 2.3.1.12)
  lpdA (Swoo_0321): Dihydrolipoamide dehydrogenase of pyruvate dehydrogenase complex (EC 1.8.1.4) @ Dihydrolipoamide dehydrogenase (EC 1.8.1.4)
Operon oadG-oadA-oadB
  Site: TTTTGGTATGACCAATT at -243 (score 5.7)
  oadG (Swoo_3337): Oxaloacetate decarboxylase gamma chain (EC 4.1.1.3)
  oadA (Swoo_3336): Oxaloacetate decarboxylase alpha chain (EC 4.1.1.3)
  oadB (Swoo_3335): Oxaloacetate decarboxylase beta chain (EC 4.1.1.3)
Operon pflB-pflA
  Site: AATTGGTCTTACCAATT at -235 (score 6.4)
  pflB (Swoo_2883): Pyruvate formate-lyase (EC 2.3.1.54)
  pflA (Swoo_2884): Pyruvate formate-lyase activating enzyme (EC 1.97.1.4)
Operon aceB
  Site: AATTTGTCTGACAAATT at -335 (score 5.2)
  aceB (Swoo_1528): Malate synthase (EC 2.3.3.9)
Operon Swoo_2881-focA
  Site: AATTGGTAAGACCAATT at -351 (score 6.4)
  Swoo_2881: hypothetical protein
  focA (Swoo_2880): formate transporter
